Heparan sulfate/heparin (HS-GAG) metabolism

Organism: Homo sapiens
Source: Reactome R-HSA-1638091; GO: heparan sulfate proteoglycan metabolic process (GO:0030201)

Parent pathway: Glycosaminoglycan metabolism
Child pathways:
- HS-GAG degradation
- HS-GAG biosynthesis

Proteins carrying a heparan sulfate (HS) chain are called heparan sulfate proteoglycans (HSPG). Free HS is usually stored within the secretory granules of mast cells or cleaved from HSPGs on degradation. HS is a member of the glycosaminoglycan (GAG) family and consists of the variably sulfated repeating disaccharide units heparan (Ido-GlcNAc) or heparosan (GlcA-GlcNAc). Higher degrees of sulfation and iduronic acid content in the polysaccharide chain confers the name heparin rather than heparan sulfate to the chain. Two or three HS chains attach to a core protein on the cell surface or in the extracellular matrix (Sasisekharan & Venkataraman 2000). HS bound to a core protein can regulate many biological processes such as angiogenesis, blood coagulation and tumour metastasis (Stringer & Gallagher 1997, Tumova et al. 2000). Degradation of HS is required to maintain a natural turnover of GAGs. Defects in the degradative enzymes result in lysosomal storage diseases, where GAGs build up rather than being broken down and having pathological effects (Ballabio & Gieselmann 2009).
PMID: 10716625, 19111581, 11102866, 9251237

Participating genes (sub-pathways included) (40): AGRN, CTSL, EXT1, EXT2, EXTL2, EXTL3, GLCE, GPC1, GPC2, GPC3, GPC4, GPC5, GPC6, HPSE, HPSE2, HS2ST1, HS3ST1, HS3ST2, HS3ST3A1, HS3ST3B1, HS3ST4, HS3ST5, HS3ST6, HS6ST1, HS6ST2, HS6ST3, HSPG2, IDS, IDUA, NAGLU, NDST1, NDST2, NDST3, NDST4, SDC1, SDC2, SDC3, SDC4, SGSH, SLC35D2